Regulated entity: AARS1
Type: protein
Organism: Homo sapiens
Identifier: P49588
Protein name: Alanine--tRNA ligase, cytoplasmic

Curated causal relations that act on it:
- ATF4 (Cyclic AMP-dependent transcription factor ATF-4) increases the expression of AARS1 by transcriptional regulation.
  Evidence (PMID 33384352; Homo sapiens): QRICH1 promotes the expression of translation-related genes. our combined ChIP-seq and RNA-seq analyses identified that QRICH1 and ATF4 were enriched at the promoters of these specific tRNA synthetases, and that ER stress positively regulated their transcription (Fig. 4I). Together, these findings suggest that QRICH1 and ATF4 modulate tRNA metabolic processes to promote secreted protein synthesis during ER stress.